Pathway figure: The TRAIL apoptosis pathway
Paper: The Role of TRAIL in Apoptosis and Immunosurveillance in Cancer. Julio M. Pimentel, et al. Cancers (Basel). 2023 May;15(10). PMC10216286, F1
Possible Homo sapiens genes, matched automatically to the figure's text: FADD, BID, BAX

Caption: Schematic overview of the TRAIL apoptosis pathway. TRAIL induces apoptosis by binding to death receptors 4/5. This promotes the trimerization of the death receptor, which recruits FADD and pro-caspase 8/10 to form DISC. The latter activates caspase 8/10, which activates caspase 3 to induce apoptosis. Caspase 8/10 can also convert BID to tBID by cleavage, increasing apoptosis. To accomplish this, tBID translocates to the mitochondria, activating BAX/BAK. The formation of mitochondrial pores is then mediated by activated BAX/BAK, resulting in the release of cytochrome c. An apoptosome is formed when Apaf-1 and pro-caspase 9 bind together. Caspase 9 is activated, which then activates caspases 3, 6, and 7 to increase apoptosis
